Reaction: NAD+ + Delta-1-pyrroline-5-carboxylate dehydrogenase <-> Enzyme-ligand complex (SABIO-RK)